Pathway: UDP-N-acetyl-alpha-D-glucosamine biosynthesis
Organism: Saccharomyces cerevisiae (strain Lalvin EC1118 / Prise de mousse) (Baker's yeast)

Class: Nucleotide-sugar biosynthesis

Sub-pathway: alpha-D-glucosamine 6-phosphate from D-fructose 6-phosphate
Step 1 of 1: Putative glutamine--fructose-6-phosphate aminotransferase [isomerizing], gene EC1118_1M3_2520g, UniProt C8ZET7, EC 2.6.1.16
  D-fructose 6-phosphate + L-glutamine = D-glucosamine 6-phosphate + L-glutamate [RHEA:13237]
  Function: Involved in amino sugar synthesis (formation of chitin, supplies the amino sugars of asparagine-linked oligosaccharides of glycoproteins).
